3'-hydroxydaidzein
Homo sapiens, Comparative Toxicogenomics Database, MeSH C538958

Effects on cell and tissue processes:
- 3'-hydroxydaidzein affects cell population proliferation, in Caco-2 Cells (PMID 32926937)
- Fulvestrant affects the reaction [3'-hydroxydaidzein affects cell population proliferation], in Caco-2 Cells (PMID 32926937)
